Immune Influencers in Action: Metabolites and Enzymes of the Tryptophan-Kynurenine Metabolic Pathway
Immune Influencers in Action: Metabolites and Enzymes of the Tryptophan-Kynurenine Metabolic Pathway. Masaru Tanaka, et al. Biomedicines. 2021 Jul;9(7):734. PMC8301407, F3

Stimulators (red) and inhibitors (blue) of the tryptophan-kynurenine metabolic pathway. The tryptophan 2,3-dioxygenase (TDO) is stimulated by cortisol and 3-hydroxyanthranilic acid (3-HA) but inhibited by nicotinamide adenine dinucleotide (NADH) forming a negative feedback loop. The indoleamine 2,3-dioxygenases (IDOs) are stimulated by interferon (IFN)-β, IFN-γ, tumor necrosis factor (TNF)-α and lipopolysaccharide (LPS) but inhibited by IL-4, IL-10 and superoxide dismutase (SOD). Kynurenine 3-monooxygenase (KMO) is stimulated by IFN-1 β, IFN-6, TNF-α, oxygen molecule (O2) but inhibited by IL-4, IL-10 and SOD. KMO is also inhibited by NADH forming another negative feedback loop.

Possible Homo sapiens genes, matched automatically to the figure's text: IDO1, IDO2, KMO
Possible Mus musculus genes, matched automatically to the figure's text: Ido1, Ido2, Kmo
